Sucrose biosynthesis in Beta vulgaris (Sugar beet)

Class: Glycan biosynthesis

Sub-pathway: sucrose from D-fructose 6-phosphate and UDP-alpha-D-glucose
Step 1 of 2: Probable sucrose-phosphate synthase, gene SPS, UniProt P49031, EC 2.4.1.14
  beta-D-fructose 6-phosphate + UDP-alpha-D-glucose = sucrose 6(F)-phosphate + UDP + H(+) [RHEA:22172]
  Regulation: Activity is regulated by phosphorylation and moderated by concentration of metabolites and light.
